A KEGG ortholog group

Name of this ortholog: hydrogenase-4 component H
KEGG ortholog K12143
Symbol: hyfH

Genes in model organisms:
* Escherichia coli K-12 MG1655: hyfH
